Particulate Matter (part 2 of 42)
Mus musculus, Comparative Toxicogenomics Database, MeSH D052638

Particulate Matter affects the localization of protein:
- Ncf1, Ncf2, Rac1 (PMID 19371610)
- Ocln, Tjp1 (PMID 21658250)
- Nfkb1 (PMID 11991888)
- Rela (PMID 37919797)

Particulate Matter results in decreased phosphorylation of protein:
- Akt1, Nos3 (PMID 23788629)
- Mtor, Ulk1 (PMID 38237716)
- Foxo1 (PMID 28253935)
- Smad2 (PMID 38914176)

Particulate Matter affects the expression of protein:
- Aif1, Gfap (PMID 24690596)
- Gclm (PMID 30641076)
- Sftpa1 (PMID 31449845)
- Ucp1 (PMID 21745393)

Particulate Matter results in increased cleavage of protein:
- Atf6, Casp3 (PMID 20554909)
- Casp1 (PMID 28814068)
- Gsdmd (PMID 38705442)
- Parp1 (PMID 27187980)

Particulate Matter results in increased activity of protein:
- Mapk1, Mapk3 (PMID 25336953)
- Mmp2, Mmp9 (PMID 29559844)
- Mpo (PMID 30447258)

Particulate Matter results in decreased expression of protein alternative form:
- Apoa4, Clu, Plg (PMID 25144474)

Particulate Matter analog results in increased expression of protein:
- Hmox1, Nfe2l2 (PMID 15322212)
- Cxcl15 (PMID 28101945)

Particulate Matter analog results in increased phosphorylation of protein:
- Egfr, Mapk1, Mapk3 (PMID 28101945)

Particulate Matter results in decreased secretion of protein:
- Il10, Tnf (PMID 12217215)
- Il2 (PMID 23638009)

Particulate Matter results in decreased activity of protein:
- Cat (PMID 27208422)
- Tert (PMID 40172909)

Particulate Matter results in increased methylation of promoter:
- Cdkn2a, Mmp2 (PMID 22355787)

Particulate Matter results in decreased expression of protein modified form:
- Agt (PMID 33605513)

Particulate Matter analog results in increased activity of protein:
- Ahr (PMID 18180859)

Particulate Matter results in increased export of protein:
- Foxo3 (PMID 36243239)

Particulate Matter affects the localization of protein modified form:
- Rela (PMID 36786954)

Particulate Matter results in increased acetylation of protein:
- Trp53 (PMID 37994397)

Particulate Matter results in increased splicing of mRNA:
- Xbp1 (PMID 23573366)

Interactions in context:
- [Particulate Matter results in increased abundance of Nitrates] which results in increased expression of AAAS mRNA (PMID 35964746)
- [Air Pollutants results in increased abundance of Particulate Matter] which results in decreased expression of AACS mRNA (PMID 29883952)
- [Particulate Matter results in increased abundance of Nitrates] which results in increased expression of AACS mRNA (PMID 35964746)
- [Air Pollutants results in increased abundance of Particulate Matter] which results in increased expression of AADACL3 mRNA (PMID 32846909)
- [Air Pollutants results in increased abundance of Particulate Matter] which results in decreased expression of AANAT mRNA (PMID 32579111)
- [Air Pollutants results in increased abundance of Particulate Matter] which results in increased expression of AARS1 mRNA (PMID 32579111)
- [Particulate Matter results in increased abundance of Nitrates] which results in increased expression of AARS1 mRNA (PMID 35964746)
- [Particulate Matter results in increased abundance of Nitrates] which results in increased expression of AATF mRNA (PMID 35964746)
- [Air Pollutants results in increased abundance of Particulate Matter] which results in increased expression of AATK mRNA (PMID 32579111)
- [Particulate Matter results in increased abundance of Nitrates] which results in increased expression of ABCA1 mRNA (PMID 35964746)
- [Air Pollutants results in increased abundance of Particulate Matter] which results in increased expression of ABCA13 mRNA (PMID 29883952)
- [Air Pollutants results in increased abundance of Particulate Matter] which results in increased expression of ABCA2 mRNA (PMID 32579111)
- [Soot results in increased abundance of Particulate Matter] which results in decreased expression of ABCA8A mRNA (PMID 37981204)
- [Vehicle Emissions results in increased abundance of Particulate Matter] which results in decreased expression of ABCB1B mRNA (PMID 36246901)
- [Vehicle Emissions results in increased abundance of Particulate Matter] which affects the expression of ABCB5 mRNA (PMID 36293318)
- [Air Pollutants results in increased abundance of Particulate Matter] which results in increased expression of ABCC1 mRNA (PMID 32579111)
- [Vehicle Emissions results in increased abundance of Particulate Matter] which results in increased expression of ABCC1 mRNA (PMID 31568751)
- [Air Pollutants results in increased abundance of Particulate Matter] which results in increased expression of ABCC10 mRNA (PMID 32579111)
- [Vehicle Emissions results in increased abundance of Particulate Matter] which results in increased expression of ABCC5 mRNA (PMID 31568751)
- [Air Pollutants results in increased abundance of Particulate Matter] which results in increased expression of ABCC8 mRNA (PMID 32579111)
- [Particulate Matter results in increased abundance of Nitrates] which results in increased expression of ABCD1 mRNA (PMID 35964746)
- [Air Pollutants results in increased abundance of Particulate Matter] which results in decreased expression of ABCD2 mRNA (PMID 36008994)
- [Particulate Matter results in increased abundance of Nitrates] which results in increased expression of ABCE1 mRNA (PMID 35964746)
- [Particulate Matter results in increased abundance of Nitrates] which results in increased expression of ABCF1 mRNA (PMID 35964746)
- [Vehicle Emissions results in increased abundance of Particulate Matter] which results in decreased expression of ABCG1 mRNA (PMID 36246901)
- [Air Pollutants results in increased abundance of Particulate Matter] which results in increased expression of ABCG4 mRNA (PMID 32579111)
- [Particulate Matter results in increased abundance of Nitrates] which results in increased expression of ABHD12 mRNA (PMID 35964746)
- [Particulate Matter results in increased abundance of Nitrates] which results in increased expression of ABHD17A mRNA (PMID 35964746)
- [Particulate Matter results in increased abundance of Nitrates] which results in increased expression of ABHD17C mRNA (PMID 35964746)
- [Air Pollutants results in increased abundance of Particulate Matter] which results in increased expression of ABHD2 mRNA (PMID 32579111)
- [Air Pollutants results in increased abundance of Particulate Matter] which results in increased expression of ABHD3 mRNA (PMID 32579111)
- [Particulate Matter results in increased abundance of Nitrates] which results in increased expression of ABHD8 mRNA (PMID 35964746)
- [Air Pollutants results in increased abundance of Particulate Matter] which results in increased expression of ABI3BP mRNA (PMID 32579111)
- [Air Pollutants results in increased abundance of Particulate Matter] which results in increased expression of ABLIM2 mRNA (PMID 32579111)
- [Air Pollutants results in increased abundance of Particulate Matter] which results in increased expression of ABLIM3 mRNA (PMID 32579111, 34356074)
- [Air Pollutants results in increased abundance of Particulate Matter] which results in decreased expression of ABTB2 mRNA (PMID 32780721)
- [Air Pollutants results in increased abundance of Particulate Matter] which results in increased expression of ABTB2 mRNA (PMID 36008994)
- [Air Pollutants results in increased abundance of Particulate Matter] which results in decreased expression of ACAA1B mRNA (PMID 36858098)
- [Soot results in increased abundance of Particulate Matter] which results in decreased expression of ACAA2 mRNA (PMID 37981204)
- [Air Pollutants results in increased abundance of Particulate Matter] which results in decreased expression of ACACA mRNA (PMID 32780721)
- CCR2 gene mutant form inhibits the reaction [Particulate Matter results in increased expression of ACACB mRNA] (PMID 24149114)
- [Air Pollutants results in increased abundance of Particulate Matter] which results in increased expression of ACADL mRNA (PMID 32579111)
- [Particulate Matter results in increased abundance of Nitrates] which results in increased expression of ACADL mRNA (PMID 35964746)
- [Air Pollutants results in increased abundance of Particulate Matter] which results in increased expression of ACADM mRNA (PMID 32579111)
- [Particulate Matter results in increased abundance of Nitrates] which results in increased expression of ACADVL mRNA (PMID 35964746)
- [Air Pollutants results in increased abundance of Particulate Matter] which results in increased expression of ACAP3 mRNA (PMID 32579111)
- [Air Pollutants results in increased abundance of Particulate Matter] which results in decreased expression of ACBD7 mRNA (PMID 29883952)
- [Particulate Matter results in increased abundance of Nitrates] which results in increased expression of ACD mRNA (PMID 35964746)
- ACE2 gene mutant form inhibits the reaction [Particulate Matter results in increased activity of MMP2 protein] (PMID 29559844)
- ACE2 gene mutant form promotes the reaction [Particulate Matter results in increased activity of MMP9 protein] (PMID 29559844)
- ACE2 gene mutant form promotes the reaction [Particulate Matter results in increased phosphorylation of MAPK1 protein] (PMID 29559844)
- ACE2 gene mutant form promotes the reaction [Particulate Matter results in increased phosphorylation of MAPK3 protein] (PMID 29559844)
- ACE2 gene mutant form promotes the reaction [Particulate Matter results in increased phosphorylation of STAT3 protein] (PMID 29559844)
- ACE2 gene mutant form results in increased susceptibility to Particulate Matter (PMID 29559844)
- [Particulate Matter results in increased abundance of Nitrates] which results in increased expression of ACIN1 mRNA (PMID 35964746)
- [Air Pollutants results in increased abundance of Particulate Matter] which results in increased expression of ACKR1 mRNA (PMID 32579111)
- [Air Pollutants results in increased abundance of Particulate Matter] which results in increased expression of ACKR2 mRNA (PMID 32579111)
- [Air Pollutants results in increased abundance of Particulate Matter] which results in decreased expression of ACKR3 mRNA (PMID 29883952)
- [Air Pollutants results in increased abundance of Particulate Matter] which results in decreased expression of ACLY mRNA (PMID 32780721)
- N-(3,5-bis(trifluoromethyl)phenyl)-5-chloro-2-hydroxybenzamide inhibits the reaction [Particulate Matter results in increased expression of ACLY protein] (PMID 29635361)
- [Particulate Matter results in increased abundance of Nitrates] which results in increased expression of ACO2 mRNA (PMID 35964746)
- [Air Pollutants results in increased abundance of Particulate Matter] which results in increased expression of ACOD1 mRNA (PMID 36008994)
- [Vehicle Emissions results in increased abundance of Particulate Matter] which results in decreased expression of ACOT1 mRNA (PMID 30975218)
- [Vehicle Emissions results in increased abundance of Particulate Matter] which results in increased expression of ACOT1 mRNA (PMID 34429070)
- [Particulate Matter results in increased abundance of Nitrates] which results in increased expression of ACOT13 mRNA (PMID 35964746)
- [Air Pollutants results in increased abundance of Particulate Matter] which results in decreased expression of ACOT2 mRNA (PMID 36858098)
- [Vehicle Emissions results in increased abundance of Particulate Matter] which results in decreased expression of ACOT2 mRNA (PMID 30975218)
- [Air Pollutants results in increased abundance of Particulate Matter] which results in decreased expression of ACOX2 mRNA (PMID 36858098)
- [Air Pollutants results in increased abundance of Particulate Matter] which results in increased expression of ACP5 protein (PMID 37792558)
- [Particulate Matter results in increased abundance of Nitrates] which results in increased expression of ACP5 mRNA (PMID 35964746)
- [Air Pollutants results in increased abundance of Particulate Matter] which results in decreased expression of ACSL5 mRNA (PMID 32780721)
- [Vehicle Emissions results in increased abundance of Particulate Matter] which results in increased expression of ACSL6 mRNA (PMID 34429070)
- [Air Pollutants results in increased abundance of Particulate Matter] which results in decreased expression of ACSM1 mRNA (PMID 29883952)
- [Air Pollutants results in increased abundance of Particulate Matter] which affects the expression of ACSS2 mRNA (PMID 32780721)
- [Air Pollutants results in increased abundance of Particulate Matter] which results in increased expression of ACSS3 mRNA (PMID 29883952)
- [Air Pollutants results in increased abundance of Particulate Matter] which results in increased expression of ACTA1 mRNA (PMID 32780721)
- [[Air Pollutants results in increased abundance of Particulate Matter] co-treated with [ACTA2 protein binds to ACTA2 protein]] results in decreased expression of GRIA1 mRNA (PMID 37128335)
- [Air Pollutants results in increased abundance of Particulate Matter] which results in increased expression of ACTA2 protein (PMID 39979029)
- Berberine inhibits the reaction [Particulate Matter results in increased expression of ACTA2 mRNA] (PMID 37839514)
- [Vehicle Emissions results in increased abundance of Particulate Matter] which results in increased expression of ACTA2 mRNA (PMID 36246901)
- [Particulate Matter results in increased abundance of Nitrates] which results in increased expression of ACTB mRNA (PMID 35964746)
- [Particulate Matter results in increased abundance of Nitrates] which results in increased expression of ACTG1 mRNA (PMID 35964746)
- [Particulate Matter results in increased abundance of Nitrates] which results in increased expression of ACTL6A mRNA (PMID 35964746)
- [Air Pollutants results in increased abundance of Particulate Matter] which results in increased expression of ACTN1 mRNA (PMID 32579111)
- [Air Pollutants results in increased abundance of Particulate Matter] which results in increased expression of ACTN3 mRNA (PMID 32780721)
- [Particulate Matter results in increased abundance of Nitrates] which results in increased expression of ACTN4 mRNA (PMID 35964746)
- [Particulate Matter results in increased abundance of Nitrates] which results in increased expression of ACTR1A mRNA (PMID 35964746)
- [Particulate Matter results in increased abundance of Nitrates] which results in increased expression of ACTR1B mRNA (PMID 35964746)
- [Particulate Matter results in increased abundance of Nitrates] which results in increased expression of ACTR2 mRNA (PMID 35964746)
- [Particulate Matter results in increased abundance of Nitrates] which results in increased expression of ACTR8 mRNA (PMID 35964746)
- [Air Pollutants results in increased abundance of Particulate Matter] which results in decreased expression of ACTRT2 mRNA (PMID 29883952)
- [Air Pollutants results in increased abundance of Particulate Matter] which results in increased expression of ACVR1B mRNA (PMID 32579111, 32780721)
- [Particulate Matter results in increased abundance of Nitrates] which results in increased expression of ACVR1B mRNA (PMID 35964746)
- [Vehicle Emissions results in increased abundance of Particulate Matter] which results in increased expression of ACVR2A mRNA (PMID 34429070)
- [Air Pollutants results in increased abundance of Particulate Matter] which results in increased expression of ACVRL1 mRNA (PMID 29883952)
- [Air Pollutants results in increased abundance of Particulate Matter] which results in increased expression of ACY1 mRNA (PMID 36008994)
- [Air Pollutants results in increased abundance of Particulate Matter] which results in decreased expression of ACY3 mRNA (PMID 29883952)
- [Air Pollutants results in increased abundance of Particulate Matter] which results in increased expression of ACYP2 mRNA (PMID 32579111)
- [Air Pollutants results in increased abundance of Particulate Matter] which results in increased expression of ADAM11 mRNA (PMID 32579111)
- [Air Pollutants results in increased abundance of Particulate Matter] which results in increased expression of ADAM15 mRNA (PMID 32579111)
- [Air Pollutants results in increased abundance of Particulate Matter] which results in increased expression of ADAM17 protein (PMID 32569800)
- [Air Pollutants results in increased abundance of Particulate Matter] which results in increased expression of ADAM8 mRNA (PMID 32579111)
- [Particulate Matter results in increased abundance of Nitrates] which results in increased expression of ADAM9 mRNA (PMID 35964746)
- [Air Pollutants results in increased abundance of Particulate Matter] which results in decreased expression of ADAMTS10 mRNA (PMID 29883952)
- [Air Pollutants results in increased abundance of Particulate Matter] which results in increased expression of ADAMTS17 mRNA (PMID 32579111)
- [Air Pollutants results in increased abundance of Particulate Matter] which results in increased expression of ADAMTS2 mRNA (PMID 30682754)
- [ADAMTS8 gene mutant form affects the susceptibility to Particulate Matter] which results in decreased expression of ADAMTS8 mRNA (PMID 21222557, 21222557)
- [Air Pollutants results in increased abundance of Particulate Matter] which results in increased expression of ADAMTS9 mRNA (PMID 32579111)
- [Air Pollutants results in increased abundance of Particulate Matter] which results in decreased expression of ADAMTSL1 mRNA (PMID 34356074)
- [Air Pollutants results in increased abundance of Particulate Matter] which results in increased expression of ADAMTSL5 mRNA (PMID 39002939)
- [Air Pollutants results in increased abundance of Particulate Matter] which results in increased expression of ADARB1 mRNA (PMID 29883952)
- [Air Pollutants results in increased abundance of Particulate Matter] which results in increased expression of ADARB2 mRNA (PMID 32579111)
- [Air Pollutants results in increased abundance of Particulate Matter] which results in decreased expression of ADCY2 mRNA (PMID 34356074)
- [Air Pollutants results in increased abundance of Particulate Matter] which results in increased expression of ADCY2 mRNA (PMID 29883952)
- [Air Pollutants results in increased abundance of Particulate Matter] which results in decreased expression of ADCY4 mRNA (PMID 29883952)
- [Air Pollutants results in increased abundance of Particulate Matter] which results in increased expression of ADCY6 mRNA (PMID 32579111)
- [Air Pollutants results in increased abundance of Particulate Matter] which results in increased expression of ADD2 mRNA (PMID 29883952, 32579111)
- [Air Pollutants results in increased abundance of Particulate Matter] which results in increased expression of ADGRA1 mRNA (PMID 32579111)
- [Air Pollutants results in increased abundance of Particulate Matter] which results in increased expression of ADGRB1 mRNA (PMID 32579111)
- [Air Pollutants results in increased abundance of Particulate Matter] which results in increased expression of ADGRB2 mRNA (PMID 32579111)
- CCR2 gene mutant form inhibits the reaction [Particulate Matter results in increased expression of ADGRE1 mRNA] (PMID 24149114)
- [Air Pollutants results in increased abundance of Particulate Matter] which results in increased expression of ADGRF3 mRNA (PMID 29883952)
- [Particulate Matter results in increased abundance of Nitrates] which results in increased expression of ADGRG1 mRNA (PMID 35964746)
- [Vehicle Emissions results in increased abundance of Particulate Matter] which results in increased expression of ADGRG2 mRNA (PMID 34429070)
- [Air Pollutants results in increased abundance of Particulate Matter] which results in decreased expression of ADGRG3 mRNA (PMID 29883952)
- [Air Pollutants results in increased abundance of Particulate Matter] which results in increased expression of ADGRL1 mRNA (PMID 32579111)
- [Air Pollutants results in increased abundance of Particulate Matter] which results in increased expression of ADH7 mRNA (PMID 36008994)
- [Particulate Matter results in increased abundance of Nitrates] which results in increased expression of ADI1 mRNA (PMID 35964746)
- [Air Pollutants results in increased abundance of Particulate Matter] which results in decreased expression of ADIG mRNA (PMID 34327871)
- [[Air Pollutants results in increased abundance of Particulate Matter] promotes the reaction [APOE protein affects the susceptibility to Dietary Fats]] which affects the expression of ADIPOQ protein (PMID 34673409)
- [Air Pollutants results in increased abundance of Particulate Matter] which results in decreased expression of ADIPOQ mRNA (PMID 32780721, 37888673)
- [Air Pollutants results in increased abundance of Particulate Matter] which results in decreased expression of ADIPOQ protein (PMID 24886175)
- N-butyloxycarbonyl-methionyl-aspartyl-glycyl-cysteinyl-glutamyl-leucine inhibits the reaction [[[Air Pollutants results in increased abundance of Particulate Matter] promotes the reaction [APOE protein affects the susceptibility to Dietary Fats]] which affects the expression of ADIPOQ protein] (PMID 34673409)
- [Air Pollutants results in increased abundance of Particulate Matter] which results in decreased expression of ADM mRNA (PMID 36008994)
- [Air Pollutants results in increased abundance of Particulate Matter] which results in increased expression of ADORA2B mRNA (PMID 36008994)
- [Particulate Matter results in increased abundance of Nitrates] which results in increased expression of ADPRH mRNA (PMID 35964746)
- [Particulate Matter results in increased abundance of Nitrates] which results in increased expression of ADPRS mRNA (PMID 35964746)
- [Air Pollutants results in increased abundance of Particulate Matter] which results in increased expression of ADRA1D mRNA (PMID 29883952)
- ADRA2B promotes the reaction [Particulate Matter results in increased expression of IFNG mRNA] (PMID 30812033)
- ADRA2B promotes the reaction [Particulate Matter results in increased expression of IL6 mRNA] (PMID 30812033)
- ADRA2B promotes the reaction [Particulate Matter results in increased expression of NQO1 mRNA] (PMID 30812033)
- ADRA2B promotes the reaction [Particulate Matter results in increased expression of TLR2 mRNA] (PMID 30812033)
- ADRA2B promotes the reaction [Particulate Matter results in increased expression of TLR4 mRNA] (PMID 30812033)
- ADRA2B results in increased susceptibility to Particulate Matter (PMID 30812033)
- [Air Pollutants results in increased abundance of Particulate Matter] which affects the expression of ADRA2B mRNA (PMID 32636363)
- [Air Pollutants results in increased abundance of Particulate Matter] which results in increased expression of ADRB2 mRNA (PMID 34327871)
- [Particulate Matter results in increased abundance of Nitrates] which results in increased expression of ADRM1 mRNA (PMID 35964746)
- [Air Pollutants results in increased abundance of Particulate Matter] which results in increased expression of AF357428 mRNA (PMID 29883952)
- [Air Pollutants results in increased abundance of Particulate Matter] which results in increased expression of AFF3 mRNA (PMID 32579111)
- [Particulate Matter results in increased abundance of Nitrates] which results in increased expression of AFF3 mRNA (PMID 35964746)
- [Particulate Matter results in increased abundance of Nitrates] which results in increased expression of AFG3L1 mRNA (PMID 35964746)
- [Particulate Matter results in increased abundance of Nitrates] which results in increased expression of AFG3L2 mRNA (PMID 35964746)
- [Air Pollutants results in increased abundance of Particulate Matter] which results in increased expression of AFP mRNA (PMID 29883952)
- [Particulate Matter results in increased abundance of Nitrates] which results in increased expression of AFTPH mRNA (PMID 35964746)
- [Air Pollutants results in increased abundance of Particulate Matter] which results in increased expression of AGAP1 mRNA (PMID 32579111)
- [Air Pollutants results in increased abundance of Particulate Matter] which results in increased expression of AGAP2 mRNA (PMID 32579111)
- [Air Pollutants results in increased abundance of Particulate Matter] which results in increased expression of AGAP3 mRNA (PMID 32579111)
- [Air Pollutants results in increased abundance of Particulate Matter] which results in decreased expression of AGFG2 mRNA (PMID 36008994)
- [Particulate Matter results in increased abundance of Nitrates] which results in increased expression of AGGF1 mRNA (PMID 35964746)
- [Air Pollutants results in increased abundance of Particulate Matter] which results in increased expression of AGO4 mRNA (PMID 29883952)
- [Particulate Matter results in increased abundance of Nitrates] which results in increased expression of AGPAT1 mRNA (PMID 35964746)
- [Air Pollutants results in increased abundance of Particulate Matter] which results in decreased expression of AGPAT2 mRNA (PMID 36858098)
- [Air Pollutants results in increased abundance of Particulate Matter] which results in increased expression of AGPAT3 mRNA (PMID 32579111)
- [Particulate Matter results in increased abundance of Nitrates] which results in increased expression of AGPAT3 mRNA (PMID 35964746)
- [Air Pollutants results in increased abundance of Particulate Matter] which results in increased expression of AGR2 mRNA (PMID 29621558)
- [Particulate Matter results in increased abundance of Nitrates] which results in increased expression of AHCYL1 mRNA (PMID 35964746)
- [Air Pollutants results in increased abundance of Particulate Matter] which results in increased expression of AHDC1 mRNA (PMID 32579111)
- [AHR gene mutant form affects the susceptibility to Particulate Matter] which results in decreased expression of AHR mRNA (PMID 21222557, 21222557)
- AHR gene mutant form inhibits the reaction [[[Air Pollutants results in increased abundance of Particulate Matter] which results in increased abundance of Polycyclic Aromatic Hydrocarbons] which results in increased expression of IL33 mRNA] (PMID 35527008)
- AHR gene mutant form inhibits the reaction [Particulate Matter results in increased expression of CYP1A1 mRNA] (PMID 29724254)
- AHR gene mutant form inhibits the reaction [Particulate Matter results in increased expression of CYP1B1 mRNA] (PMID 29724254)
- AHR gene mutant form results in decreased susceptibility to [Particulate Matter co-treated with Free Radicals] (PMID 38310335)
- AHR mRNA promotes the reaction [Particulate Matter results in increased expression of CYP1A1] (PMID 27869817)
- AHR protein affects the reaction [[Particulate Matter co-treated with Lipopolysaccharides] results in increased expression of AHRR mRNA] (PMID 29689377)
- AHR protein affects the reaction [[Particulate Matter co-treated with Lipopolysaccharides] results in increased expression of CYP1A1 mRNA] (PMID 29689377)
- AHR protein affects the reaction [[Particulate Matter co-treated with Lipopolysaccharides] results in increased expression of IL17A mRNA] (PMID 29689377)
- AHR protein affects the reaction [Particulate Matter results in increased expression of AHRR mRNA] (PMID 29689377)
- AHR protein affects the reaction [Particulate Matter results in increased expression of CD80 mRNA] (PMID 29689377)
- AHR protein affects the reaction [Particulate Matter results in increased expression of CD86 mRNA] (PMID 29689377)
- AHR protein affects the reaction [Particulate Matter results in increased expression of CYP1A1 mRNA] (PMID 29689377)
- AHR protein affects the reaction [Particulate Matter results in increased expression of CYP1B1 mRNA] (PMID 29689377)
- AHR protein affects the reaction [Particulate Matter results in increased expression of HMOX1 mRNA] (PMID 29689377)
- AHR protein affects the reaction [Particulate Matter results in increased expression of IL22 mRNA] (PMID 35295139)
- AHR protein affects the reaction [Particulate Matter results in increased expression of PTGS2 mRNA] (PMID 29689377)
- ethyl 6-(N-(2-chloro-4-fluorophenyl)sulfamoyl)cyclohex-1-ene-1-carboxylate promotes the reaction [AHR gene mutant form inhibits the reaction [[[Air Pollutants results in increased abundance of Particulate Matter] which results in increased abundance of Polycyclic Aromatic Hydrocarbons] which results in increased expression of IL33 mRNA]] (PMID 35527008)
- [Particulate Matter co-treated with Free Radicals] results in increased activity of AHR protein (PMID 38310335)
- [Particulate Matter co-treated with Lipopolysaccharides] results in increased expression of AHRR mRNA (PMID 29689377)
- [Vehicle Emissions results in increased abundance of Particulate Matter] which results in increased expression of AHRR mRNA (PMID 24365139)
- [Particulate Matter results in increased abundance of Nitrates] which results in increased expression of AIDA mRNA (PMID 35964746)
- [Air Pollutants results in increased abundance of Particulate Matter] which results in increased expression of AIF1L mRNA (PMID 34356074)
- [Air Pollutants results in increased abundance of Particulate Matter] which results in increased expression of AK1 mRNA (PMID 32780721)
- [Particulate Matter results in increased abundance of Nitrates] which results in increased expression of AK2 mRNA (PMID 35964746)
- [Vehicle Emissions results in increased abundance of Particulate Matter] which results in decreased expression of AK4 mRNA (PMID 36246901)
- [lipopolysaccharide, E coli O55-B5 co-treated with Particulate Matter] results in increased expression of AKAP12 mRNA (PMID 15522845)
- [Air Pollutants results in increased abundance of Particulate Matter] which results in increased expression of AKAP13 mRNA (PMID 32579111)
- [Air Pollutants results in increased abundance of Particulate Matter] which results in increased expression of AKAP8 mRNA (PMID 32579111)
- [Particulate Matter results in increased abundance of Nitrates] which results in increased expression of AKAP8 mRNA (PMID 35964746)
- [Particulate Matter results in increased abundance of Nitrates] which results in increased expression of AKAP8L mRNA (PMID 35964746)
